Hypomyelination leads to Altered, white brain matter
Key event relationship 3191, AOP-Wiki
Upstream event: Hypomyelination
Downstream event: Altered, white brain matter

Part of:
- Reduced oligodendrocyte differentiation during neurodevelopment leading to impaired learning and memory (AOP 525)